C2b-C4a:C2b+*-*+O4a:C8y-C8y
KEGG reaction class RC00924 (atom-type changes at the reaction centre, the different atoms and the matched atoms)

Substrate-product pairs:
- 4-Hydroxy-3-methoxy-benzaldehyde / 1,2-Bis(4-hydroxy-3-methoxyphenyl)ethylene
- 4-Hydroxy-3-methoxy-benzaldehyde / Isoeugenol
- (3E)-4-(2-Carboxyphenyl)-2-oxobut-3-enoate / 2-Carboxybenzaldehyde
- 2-Carboxybenzaldehyde / (3Z)-4-(2-Carboxyphenyl)-2-oxobut-3-enoate
- Salicylaldehyde / trans-o-Hydroxybenzylidenepyruvate
- cis-4-(1'-Hydroxynaphth-2'-yl)-2-oxobut-3-enoate / 1-Hydroxy-2-naphthaldehyde
- 2-Hydroxy-3-methylbenzalpyruvate / 3-Methylsalicylaldehyde
- 2-Hydroxy-3-carboxybenzalpyruvate / 3-Formylsalicylic acid
- 2-Hydroxy-4-hydroxymethylbenzalpyruvate / 4-Hydroxymethylsalicylaldehyde

Reactions:
- 1,2-Bis(4-hydroxy-3-methoxyphenyl)ethylene + Oxygen <=> 2 4-Hydroxy-3-methoxy-benzaldehyde (R00043)
- (3E)-4-(2-Carboxyphenyl)-2-oxobut-3-enoate + H2O <=> 2-Carboxybenzaldehyde + Pyruvate (R03465)
- Salicylaldehyde + Pyruvate <=> trans-o-Hydroxybenzylidenepyruvate + H2O (R05136)
- cis-4-(1'-Hydroxynaphth-2'-yl)-2-oxobut-3-enoate + H2O <=> 1-Hydroxy-2-naphthaldehyde + Pyruvate (R05648)
- 2-Hydroxy-3-methylbenzalpyruvate + H2O <=> 3-Methylsalicylaldehyde + Pyruvate (R06913)
- 2-Hydroxy-3-carboxybenzalpyruvate + H2O <=> 3-Formylsalicylic acid + Pyruvate (R06923)
- 2-Hydroxy-4-hydroxymethylbenzalpyruvate + H2O <=> 4-Hydroxymethylsalicylaldehyde + Pyruvate (R06934)
- (3Z)-4-(2-Carboxyphenyl)-2-oxobut-3-enoate + H2O <=> 2-Carboxybenzaldehyde + Pyruvate (R07713)
- Isoeugenol + Oxygen <=> 4-Hydroxy-3-methoxy-benzaldehyde + Acetaldehyde (R12302)

Pathways:
- Polycyclic aromatic hydrocarbon degradation (rn00624)
- Naphthalene degradation (rn00626)
- Metabolic pathways (rn01100)
- Microbial metabolism in diverse environments (rn01120)
- Degradation of aromatic compounds (rn01220)

Orthologs:
- hydratase-aldolase [EC:4.1.2.-] (K11946)
- 4-(2-carboxyphenyl)-2-oxobut-3-enoate aldolase [EC:4.1.2.34] (K11949)
- trans-o-hydroxybenzylidenepyruvate hydratase-aldolase [EC:4.1.2.45] (K14585)
